Category: Bombesin receptors
Organism: Homo sapiens
Source: GPCRdb, subfamily

Members (3):
1. BRS3, GRPR, NMBR